Relations of Homo sapiens LPL in HumanCyc, through Pathway Commons
The pairs below are inferred automatically from reactions and complexes. Any citations are for those, not for the pair itself.

LPL catalyses a step that follows the step catalysed by DGAT1 [PMID 1969408, 11481335]; DGAT2 [PMID 1969408, 11481335, 15910848, 25164810, 25745068]; MOGAT1 [PMID 1969408]; MOGAT3.
LPL catalyses a step that precedes the step catalysed by AGK; CEPT1 [PMID 1969408, 10191259]; DGAT1 [PMID 1969408, 11481335]; DGAT2 [PMID 1969408, 11481335]; DGKA [PMID 1969408]; DGKB [PMID 1969408]; DGKD [PMID 1969408]; DGKE; DGKG [PMID 1969408]; DGKH [PMID 1969408]; DGKI [PMID 1969408]; DGKK; DGKQ [PMID 1969408]; DGKZ [PMID 1969408]; MOGAT1 [PMID 1969408]; MOGAT3; SELENOI [PMID 1969408, 17132865].